Curated chemical-gene interactions, Comparative Toxicogenomics Database
Organism: Homo sapiens

The compound analog results in decreased activity of protein:
- HIF1A (PMID 24270971)

Interactions in context:
- the compound analog inhibits the reaction [Oxygen deficiency results in increased expression of HIF1A protein] (PMID 24270971)

Compound: dodecaborate (MeSH C119788)
